# Bicuculline
KEGG compound C09364

Properties:
  Formula: C20H17NO6
  Exact mass: 367.1056
  Mol weight: 367.35

Pathways:
  GABA-A receptor agonists/antagonists (map07230)

Classification:
  Phytochemical compounds > Alkaloids > Alkaloids derived from tyrosine > Isoquinoline alkaloids
  Natural toxins > Phytotoxins > Alkaloids > Isoquinoline alkaloids

Cross-references:
  CAS: 485-49-4
  PubChem: 11555
  ChEBI: 3092
  KNApSAcK: C00001820
  PDB-CCD: H0Z[PDBj]
  J-GLOBAL: J108.007E
